A lipid-related gene of Macaca mulatta (LIPID MAPS Proteome Database).

GO function: hydrolase activity (IEA)
GO process: negative regulation of Golgi to plasma membrane protein transport (IEA); protein depalmitoylation (IEA)
GO component: cytosol (IEA); extracellular vesicular exosome (IEA)
Domains: Alpha/Beta hydrolase fold; Phospholipase/carboxylesterase/thioesterase

This is LYPLAL1, lysophospholipase-like 1 (Macaca mulatta).